Reaction: adenosine 5'-phosphosulfate + AH2 = A + sulfite + AMP
Not balanced or not checked.
Compounds:
- adenosine 5'-phosphosulfate (MNXM1103086; chebi:58243), C10H12N5O10PS, charge -2, SMILES NC1=NC=NC2=C1N=CN2[C@@H]1O[C@H](COP(=O)([O-])OS(=O)(=O)[O-])[C@@H](O)[C@H]1O
- AH2 (MNXM1105763; chebi:17499), H4*, charge 0, SMILES [H][*]([H])([H])[H]
- A (MNXM35; chebi:13193), H4*, charge 0, SMILES [H][*]([H])([H])[H]
- sulfite (MNXM726339; chebi:17359), O3S, charge -2, SMILES O=S([O-])[O-]
- AMP (MNXM728294; chebi:456215), C10H12N5O7P, charge -2, SMILES NC1=NC=NC2=C1N=CN2[C@@H]1O[C@H](COP(=O)([O-])[O-])[C@@H](O)[C@H]1O

The same reaction in each source database:
- Rhea: sulfite + A + AMP + 2 H(+) = adenosine 5'-phosphosulfate + AH2

Names: adenylyl-sulfate reductase
EC numbers: 1.8.99.2 (adenylyl-sulfate reductase)
Source identifiers: Rhea 24240
MetaNetX MNXR189464
